Equation: 3-geranyl-3-[(Z)-2-isocyanoethenyl]-1H-indole = hapalindole U
Left side:
- 3-geranyl-3-[(Z)-2-isocyanoethenyl]-1H-indole [3-geranyl-3-[(Z)-2-isocyanovinyl]-3H-indole]: CHEBI:140439; formula C21H24N2, charge 0; SMILES [C-]#[N+]/C=C\C1(C/C=C(\C)CCC=C(C)C)C=Nc2ccccc21
Right side:
- hapalindole U: CHEBI:141613; formula C21H24N2, charge 0; SMILES [C-]#[N+][C@@H]1[C@@H]2c3c[nH]c4cccc(c34)C(C)(C)[C@H]2CC[C@]1(C)C=C
Reaction SMILES (left to right): [C-]#[N+]/C=C\C1(C/C=C(\C)CCC=C(C)C)C=NC2=CC=CC=C21>>[H][C@@]12C3=CNC4=C3C(=CC=C4)C(C)(C)[C@@]1([H])CC[C@](C)(C=C)[C@@H]2[N+]#[C-]
Status: approved, chemically balanced.

Literature: PMID:28626997, PMID:32052896

Enzyme classification: EC 5.5.1.36, hapalindole U synthase
Cross-references: MetaCyc RXN-24261
Rhea entry RHEA:79303.
